Tctn1 (MGI:MGI:3603820)
GO-CAM causal activity model. Organism: Mus musculus.

Annotated activities:
- Tctn1 acts causally upstream of or within central nervous system interneuron axonogenesis (occurs in neural tube floor plate) [PMID 16357211]
- Tctn1 acts causally upstream of or within regulation of smoothened signaling pathway [PMID 16357211]
- Tctn1 acts causally upstream of or within somatic motor neuron differentiation (occurs in neural tube floor plate) [PMID 16357211]
- Tctn1 acts causally upstream of or within neural tube formation (results in formation of anatomical entity neural tube floor plate) [PMID 16357211]
- Tctn1 acts causally upstream of or within in utero embryonic development [PMID 16357211]
- Tctn1 acts causally upstream of or within dorsal/ventral neural tube patterning (occurs in neural tube floor plate) [PMID 16357211]
- Tctn1 acts causally upstream of or within telencephalon development (results in development of embryo) [PMID 16357211]
- Tctn1 has protein binding; input Mks1 [PMID 22179047]
- Tctn1 has protein binding; input Cc2d2a [PMID 22179047]
- Tctn1 has protein binding; input B9d2 [PMID 22179047]
- Tctn1 has protein binding; input Ahi1 [PMID 22179047]
- Tctn1 has protein binding; input B9d1 [PMID 22179047]
- Tctn1 has protein binding; input Tctn2 [PMID 22179047]
- Tctn1 has protein binding; input Tmem17 [PMID 22179047]
- Tctn1 has protein binding; input Kctd10 [PMID 22179047]
- Tctn1 has protein binding; input Tmem231 [PMID 22179047]
Other statements:
- Tctn1 (located in extracellular region) [PMID 16357211]
- Tctn1 (located in membrane) [PMID 22179047]
- Tctn1 (part of MKS complex) [PMID 22179047]